# CGA
Organism: Homo sapiens

Complexes listed under this subunit:
- hCGB1_complex: CGB1, CGA [CellPhoneDB]
- hCGB7_complex: CGA, CGB7 [CellPhoneDB]
- CGA x2, FSHB x2, FSHR x2 [PDB; PDB:4ay9, PDB:1xwd, PDB:4mqw]
- glyco_Lutropin: CGA, LHB [CellPhoneDB, ComplexPortal, Guide2Pharma, KEGG-MEDICUS; PMID 12727981, 14755292, 1922095, 25280580]
- Follitropin: CGA x2, FSHB x2 [CellPhoneDB, ComplexPortal, Guide2Pharma, KEGG-MEDICUS, PDB; PMID 15662415, 14755292, 11222739; PDB:1FL7, PDB:1fl7]
- hCGB3_complex: CGA, CGB3 [CellPhoneDB, ComplexPortal, Guide2Pharma, PDB; PMID 14755292, 7922031, 1922095, 12727981; PDB:1hcn, PDB:1HRP, PDB:1HCN, PDB:1hrp]